DIABLO (diablo, IAP-binding mitochondrial protein)
Signalling relations curated in SPIKE. Organism: Homo sapiens.

Upstream: CASP2 activates (+) DIABLO. promotes release from mitochondria to cytosol [Guo 2002, PMID 11832478]
Upstream: BID activates (+) DIABLO by indirect. Arnon comment: Inserted by unknown submitter to the data. As even the transmitter himself knows that the mechanism is indirect I simply lowered the integrity level. [Jin 2005, PMID 15725726]
Upstream: BIRC6 inhibits (-) DIABLO by ubiquitination [Qiu 2005, PMID 15507451] [Bartke 2004, PMID 15200957] [Hao 2004, PMID 15300255]
Upstream: BIRC7 inhibits (-) DIABLO by physical interaction [Flygare 2009, PMID 19284370]
Upstream: BAK1 activates (+) DIABLO by indirect [van Loo 2002, PMID 12232790]
Upstream: BAX activates (+) DIABLO by indirect [van Loo 2002, PMID 12232790]
Downstream: DIABLO inhibits (-) XIAP by physical interaction [Verhagen 2000, PMID 10929712]
Downstream: DIABLO inhibits (-) BIRC2 by physical interaction [Verhagen 2000, PMID 10929712]
Downstream: DIABLO inhibits (-) BIRC3 by physical interaction [Verhagen 2000, PMID 10929712]
Downstream: DIABLO inhibits (-) BIRC5 by physical interaction [Song 2003, PMID 12660240]
Downstream: DIABLO inhibits (-) BIRC6 by physical interaction [Bartke 2004, PMID 15200957]
Downstream: DIABLO inhibits (-) IAP-fam by physical interaction [Cory S 2002, PMID 12209154]
Interacts with: HTRA2 (IP) [PMID 16713569]; TRAF6 (Y2H) [PMID 17145710, 17353931]; BIRC2 (Y2H) [PMID 10929712, 17145710]; HLA-B (Y2H) [PMID 17145710, 17353931]; BIRC7 (Y2H) [PMID 11801603, 17145710]; XIAP (IP) [PMID 10929712, 11801603, 16189514]; BIRC5 (IP) [PMID 16189514]; BIRC3 (Y2H) [PMID 10929712, 17145710]